Relations of Homo sapiens FTH1P19 in Comparative Toxicogenomics Database, through Pathway Commons

FTH1P19 is affected by Resveratrol [PMID 23557933].